MNXR199630: reaction in the MetaNetX namespace

Reaction: malonyl-CoA + naringin = 6"-O-malonylnaringin + CoA
Mass and charge balanced.
Compounds:
- malonyl-CoA (MNXM1106093; chebi:57384), C24H33N7O19P3S, charge -5, SMILES CC(C)(COP(=O)([O-])OP(=O)([O-])OC[C@H]1O[C@@H](N2C=NC3=C2N=CN=C3N)[C@H](O)[C@@H]1OP(=O)([O-])[O-])[C@@H](O)C(=O)NCCC(=O)NCCSC(=O)CC(=O)[O-]
- naringin (MNXM1371333; chebi:28819), C27H32O14, charge 0, SMILES C[C@@H]1O[C@@H](O[C@H]2[C@H](OC3=CC(O)=C4C(=O)C[C@@H](C5=CC=C(O)C=C5)OC4=C3)O[C@H](CO)[C@@H](O)[C@@H]2O)[C@H](O)[C@H](O)[C@H]1O
- 6"-O-malonylnaringin (MNXM1370640; metacycM:CPD-21636), C30H33O17, charge -1, SMILES C[C@@H]1O[C@@H](O[C@H]2[C@H](OC3=CC(O)=C4C(=O)C[C@@H](C5=CC=C(O)C=C5)OC4=C3)O[C@H](COC(=O)CC(=O)[O-])[C@@H](O)[C@@H]2O)[C@H](O)[C@H](O)[C@H]1O
- CoA (MNXM727276; chebi:57287), C21H32N7O16P3S, charge -4, SMILES CC(C)(COP(=O)([O-])OP(=O)([O-])OC[C@H]1O[C@@H](N2C=NC3=C2N=CN=C3N)[C@H](O)[C@@H]1OP(=O)([O-])[O-])[C@@H](O)C(=O)NCCC(=O)NCCS
EC numbers: 2.3.1

The same reaction in each source database:
- MetaCyc RXN-22899: malonyl-CoA + naringin => CPD-21636 + coenzyme A
